Organism: Homo sapiens
Location: Cell membrane; Cytoplasm; Melanosome; Multi-pass membrane protein
General function: Involved in ion channel activity
Specific function: Calcium-permeable, non-selective cation channel with an outward rectification. Seems to be regulated, at least in part, by IGF-I, PDGF and neuropeptide head activator. May transduce physical stimuli in mast cells. Activated by temperatures higher than 52 degrees Celsius; is not activated by vanilloids and acidic pH
Domains: Ank (PF00023)

Associated metabolites:
Calcium; Cyclic AMP

Gene Ontology:
Component: cell part; membrane part; intrinsic to membrane; integral to membrane
Function: transporter activity; transmembrane transporter activity; substrate-specific transmembrane transporter activity; ion transmembrane transporter activity; ion channel activity
Process: establishment of localization; transport; ion transport

References:
PMID 14702039, PMID 15489334, PMID 18187866, PMID 16625196, PMID 17081065, PMID 10201375, PMID 16882997

Protein: Transient receptor potential cation channel subfamily V member 2 (gene TRPV2, UniProt Q9Y5S1, HMDBP08083, locus 17p11.2); also called OTRPC2, Osm-9-like TRP channel 2, TrpV2, VRL-1, Vanilloid receptor-like protein 1